# SRPK1 (SRSF protein kinase 1)

Organism: Homo sapiens
Source: iPTMnet

Substrates (phosphorylation sites) (2):
- RBM8A (RNA binding motif protein 8A): S166 (SIGNOR); S168 (SIGNOR); PMID 16100109
- SRPK1 (SRSF protein kinase 1): S587 (neXtProt); T326 (neXtProt); S309 (SIGNOR); S33 (SIGNOR); T326 (SIGNOR); PMID 22727668
